NagR regulon
Streptococcus gordonii str. Challis substr. CH1, RegPrecise 3

Biological process: N-acetylglucosamine utilization
Effector: N-acetylglucosamine-6-phosphate
Regulator family: GntR/Others
Regulator locus tag: SGO_1121
Regulog: NagR - Streptococcaceae
Regulator type: Transcription factor
Regulation mode: repressor
Size: 3 genes in 3 operons
Method: comparative genomics reconstruction; positions are relative to the first gene's start codon

Regulated operons:
- nagB. Site: AAATTGGTCTATACCATATA at -52 (score 6.5). Genes: nagB (SGO_1586): Glucosamine-6-phosphate deaminase (EC 3.5.99.6).
- nagA. Site: AAATAGGTCTATACCATTTA at -118 (score 6.4). Genes: nagA (SGO_0549): N-acetylglucosamine-6-phosphate deacetylase (EC 3.5.1.25).
- glmS. Site: AAATCAGACTATACCAATTT at -65 (score 5.8). Genes: glmS (SGO_1757): Glucosamine--fructose-6-phosphate aminotransferase [isomerizing] (EC 2.6.1.16).
